Man7GlcNAc2-protein-A123B1 (cpd36352) in ModelSEED biochemistry

formula C62H103N4O47R2, charge 1; SMILES *[NH2+][C@@H](CC(=O)N[C@@H]1O[C@H](CO)[C@@H](O[C@@H]2O[C@H](CO)[C@@H](O[C@@H]3O[C@H](CO[C@H]4O[C@H](CO[C@H]5O[C@H](CO)[C@@H](O)[C@H](O)[C@@H]5O[C@H]5O[C@H](CO)[C@@H](O)[C@H](O)[C@@H]5O)[C@@H](O)[C@H](O[C@H]5O[C@H](CO)[C@@H](O)[C@H](O)[C@@H]5O)[C@@H]4O)[C@@H](O)[C@H](O[C@H]4O[C@H](CO)[C@@H](O)[C@H](O)[C@@H]4O[C@H]4O[C@H](CO)[C@@H](O)[C@H](O)[C@@H]4O)[C@@H]3O)[C@H](O)[C@H]2NC(C)=O)[C@H](O)[C@H]1NC(C)=O)C(*)=O

Synonyms: (GlcNAc)2 (Man)7 (Asn)1; Man7(GlcNAc)2-protein (isomer 7A1,2,3B1); N(4)-(alpha-D-Man-(1->2)-alpha-D-Man-(1->3)-[alpha-D-Man-(1->3)-[alpha-D-Man-(1->6)]-alpha-D-Man-(1->2)-alpha-D-Man-(1->6)]-beta-D-Man-(1->4)-beta-D-GlcNAc-(1->4)-beta-D-GlcNAc)-L-Asn residue; N(4)-{alpha-D-mannopyranosyl-(1->2)-alpha-D-mannopyranosyl-(1->3)-[alpha-D-mannopyranosyl-(1->3)-[alpha-D-mannopyranosyl-(1->2)-alpha-D-mannopyranosyl-(1->6)]-alpha-D-mannopyranosyl-(1->6)]-beta-D-mannopyranosyl-(1->4)-2-acetamido-2-deoxy-beta-D-glucopyranosyl-(1->4)-2-acetamido-N-L-beta-aspartyl-2-deoxy-beta-D-glucopyranosyl}-L-asparagine residue; a [(mannosyl)7(N-acetylglucosaminyl)2]-L-asparaginyl-[protein] (isomer 7A1,2,3B1); an alpha-D-Man-(1->2)-alpha-D-Man-(1->3)-[alpha-D-Man-(1->3)-[alpha-D-Man-(1->2)-alpha-D-Man-(1->6)]-alpha-D-Man-(1->6)]-beta-D-Man-(1->4)-beta-D-GlcNAc-(1->4)-beta-D-GlcNAc-1-L-asparaginyl-[protein]

MetaCyc Man7GlcNAc2-protein-A123B1; ChEBI 60637

Formed in:
- H2O + Man8GlcNAc2-protein-A123B13 <=> beta-D-Mannose + Man7GlcNAc2-protein-A123B1 (rxn42853)
Consumed in:
- H2O + Man7GlcNAc2-protein-A123B1 <=> beta-D-Mannose + Man6GlcNAc2-protein-A123 (rxn41631)
- H2O + Man7GlcNAc2-protein-A123B1 <=> beta-D-Mannose + Man6GlcNAc2-protein-A12B1 (rxn45146)